Curated chemical-gene interactions, Comparative Toxicogenomics Database (part 11 of 12)
Organism: Rattus norvegicus

- [Estradiol co-treated with the compound] results in increased cell population proliferation, in Prostate, Epithelial Cells (PMID 26496021)
- Nitric Oxide deficiency inhibits the reaction [the compound inhibits the reaction [MBP protein results in increased cell population proliferation]], in Leukocytes, Mononuclear (PMID 18579221)
- Probenecid inhibits the reaction [the compound results in increased cell population proliferation], in Prostate (PMID 37352135)
- Resveratrol inhibits the reaction [the compound results in increased cell population proliferation], in Prostate, Epithelial Cells (PMID 25714330)
- the compound inhibits the reaction [MBP protein results in increased cell population proliferation], in Leukocytes, Mononuclear (PMID 18579221)
- the compound results in increased cell population proliferation, in Prostate (PMID 37352135, 6483690)
- the compound results in increased cell population proliferation, in Myoblasts, Skeletal (PMID 7750644)
- the compound results in increased cell population proliferation, in Prostate, Epithelial Cells (PMID 25714330)
- Finasteride inhibits the reaction [the compound results in decreased cell redox homeostasis], in Prostate (PMID 27866977)
- Finasteride inhibits the reaction [[the compound results in decreased cell redox homeostasis] which results in decreased abundance of Antioxidants], in Prostate (PMID 27866977)
- Finasteride inhibits the reaction [[the compound results in decreased cell redox homeostasis] which results in decreased abundance of Sulfhydryl Compounds], in Prostate (PMID 27866977)
- Qing Ye Dan inhibits the reaction [the compound results in decreased cell redox homeostasis], in Prostate (PMID 27866977)
- Qing Ye Dan inhibits the reaction [[the compound results in decreased cell redox homeostasis] which results in decreased abundance of Antioxidants], in Prostate (PMID 27866977)
- Qing Ye Dan inhibits the reaction [[the compound results in decreased cell redox homeostasis] which results in decreased abundance of Sulfhydryl Compounds], in Prostate (PMID 27866977)
- swertiamarin inhibits the reaction [the compound results in decreased cell redox homeostasis], in Prostate (PMID 27866977)
- swertiamarin inhibits the reaction [[the compound results in decreased cell redox homeostasis] which results in decreased abundance of Sulfhydryl Compounds], in Prostate (PMID 27866977)
- the compound results in decreased cell redox homeostasis, in Prostate (PMID 27866977)
- [the compound results in decreased cell redox homeostasis] which results in decreased abundance of Antioxidants, in Prostate (PMID 27866977)
- [the compound results in decreased cell redox homeostasis] which results in decreased abundance of Sulfhydryl Compounds, in Prostate (PMID 27866977)
- acetyl-aspartyl-glutamyl-valyl-aspartal inhibits the reaction [the compound results in decreased cellular metabolic process], in Myocytes, Cardiac, Cell Line (PMID 25673179)
- Losartan inhibits the reaction [the compound results in decreased cellular metabolic process], in Myocytes, Cardiac, Cell Line (PMID 25673179)
- the compound results in decreased cellular metabolic process, in Myocytes, Cardiac, Cell Line (PMID 25673179)
- the compound results in increased excitatory postsynaptic potential, in CA1 Region, Hippocampal (PMID 11823063)
- the compound results in increased excitatory postsynaptic potential, in Ganglia, Sympathetic (PMID 11168845)
- chrysin inhibits the reaction [the compound results in decreased glutathione biosynthetic process], in Prostate (PMID 29247772)
- the compound results in decreased glutathione biosynthetic process, in Prostate (PMID 29247772)
- cinnamaldehyde inhibits the reaction [the compound results in increased glutathione metabolic process], in Prostate (PMID 32628957)
- cinnamaldehyde inhibits the reaction [[the compound results in increased glutathione metabolic process] which results in decreased abundance of Glutathione], in Prostate (PMID 32628957)
- Finasteride inhibits the reaction [the compound affects glutathione metabolic process], in Prostate (PMID 27866977)
- Finasteride inhibits the reaction [[the compound affects glutathione metabolic process] which results in decreased abundance of Glutathione], in Prostate (PMID 27866977)
- Finasteride inhibits the reaction [[the compound affects glutathione metabolic process] which results in increased abundance of Glutathione Disulfide], in Prostate (PMID 27866977)
- Qing Ye Dan inhibits the reaction [the compound affects glutathione metabolic process], in Prostate (PMID 27866977)
- Qing Ye Dan inhibits the reaction [[the compound affects glutathione metabolic process] which results in decreased abundance of Glutathione], in Prostate (PMID 27866977)
- Qing Ye Dan inhibits the reaction [[the compound affects glutathione metabolic process] which results in increased abundance of Glutathione Disulfide], in Prostate (PMID 27866977)
- Silymarin inhibits the reaction [the compound affects glutathione metabolic process], in Prostate (PMID 23500659)
- swertiamarin inhibits the reaction [the compound affects glutathione metabolic process], in Prostate (PMID 27866977)
- swertiamarin inhibits the reaction [[the compound affects glutathione metabolic process] which results in decreased abundance of Glutathione], in Prostate (PMID 27866977)
- swertiamarin inhibits the reaction [[the compound affects glutathione metabolic process] which results in increased abundance of Glutathione Disulfide], in Prostate (PMID 27866977)
- the compound affects glutathione metabolic process, in Prostate (PMID 23500659, 27866977)
- [the compound affects glutathione metabolic process] which results in decreased abundance of Glutathione, in Prostate (PMID 27866977)
- [the compound affects glutathione metabolic process] which results in increased abundance of Glutathione Disulfide, in Prostate (PMID 27866977)
- the compound results in increased glutathione metabolic process, in Prostate (PMID 32628957)
- [the compound results in increased glutathione metabolic process] which results in decreased abundance of Glutathione, in Prostate (PMID 32628957)
- [daidzein affects hormone metabolic process] which results in decreased abundance of the compound, in Plasma (PMID 39954026)
- [Genistein affects hormone metabolic process] which results in decreased abundance of the compound, in Plasma (PMID 39954026)
- [bisphenol A co-treated with the compound] results in increased leukocyte migration involved in immune response, in Prostate (PMID 26496021)
- [Estradiol co-treated with the compound] results in increased leukocyte migration involved in immune response, in Prostate (PMID 26496021)
- [the compound results in increased abundance of [the compound Propionate co-treated with testosterone 17-phenylpropionate co-treated with testosterone isocaproate co-treated with testosterone decanoate]] which results in increased leukocyte migration involved in inflammatory response, in Myocardium (PMID 26199281)
- chrysin inhibits the reaction [the compound results in increased lipid catabolic process], in Prostate (PMID 29247772)
- the compound promotes the reaction [Catecholamines results in increased lipid catabolic process], in Adipocytes, Cells, Cultured (PMID 1846106)
- the compound promotes the reaction [Colforsin affects lipid catabolic process], in Adipocytes, Cells, Cultured (PMID 1846106)
- the compound results in increased lipid catabolic process, in Prostate (PMID 29247772)
- cinnamaldehyde inhibits the reaction [the compound results in increased lipid oxidation], in Prostate (PMID 32628957)
- cinnamaldehyde inhibits the reaction [[the compound results in increased lipid oxidation] which results in increased abundance of Malondialdehyde], in Prostate (PMID 32628957)
- Finasteride inhibits the reaction [the compound results in increased lipid oxidation], in Prostate (PMID 27866977)
- Finasteride inhibits the reaction [[the compound results in increased lipid oxidation] which results in increased abundance of Malondialdehyde], in Prostate (PMID 27866977)
- Qing Ye Dan inhibits the reaction [the compound results in increased lipid oxidation], in Prostate (PMID 27866977)
- Qing Ye Dan inhibits the reaction [[the compound results in increased lipid oxidation] which results in increased abundance of Malondialdehyde], in Prostate (PMID 27866977)
- swertiamarin inhibits the reaction [the compound results in increased lipid oxidation], in Prostate (PMID 27866977)
- swertiamarin inhibits the reaction [[the compound results in increased lipid oxidation] which results in increased abundance of Malondialdehyde], in Prostate (PMID 27866977)
- the compound results in increased lipid oxidation, in Prostate (PMID 27866977, 32628957)
- [the compound results in increased lipid oxidation] which results in increased abundance of Malondialdehyde, in Prostate (PMID 27866977, 32628957)
- Flutamide inhibits the reaction [the compound inhibits the reaction [Streptozocin results in decreased long-term memory]], in Brain (PMID 24902786)
- Letrozole inhibits the reaction [the compound inhibits the reaction [Streptozocin results in decreased long-term memory]], in Brain (PMID 24902786)
- Tamoxifen inhibits the reaction [the compound inhibits the reaction [Streptozocin results in decreased long-term memory]], in Brain (PMID 24902786)
- the compound inhibits the reaction [Streptozocin results in decreased long-term memory], in Brain (PMID 24902786)
- Losartan inhibits the reaction [the compound results in increased necrotic cell death], in Myocytes, Cardiac, Cell Line (PMID 25673179)
- the compound results in increased necrotic cell death, in Myocytes, Cardiac, Cell Line (PMID 25673179)
- Silymarin inhibits the reaction [the compound affects negative regulation of catalase activity], in Prostate (PMID 23500659)
- the compound affects negative regulation of catalase activity, in Prostate (PMID 23500659)
- Silymarin inhibits the reaction [the compound affects negative regulation of cysteine-type endopeptidase activity], in Prostate (PMID 23500659)
- the compound affects negative regulation of cysteine-type endopeptidase activity, in Prostate (PMID 23500659)
- cinnamaldehyde inhibits the reaction [the compound results in increased negative regulation of superoxide dismutase activity], in Prostate (PMID 32628957)
- the compound results in increased negative regulation of superoxide dismutase activity, in Prostate (PMID 32628957)
- [Cadmium Chloride results in increased negative regulation of testosterone biosynthetic process] which results in decreased abundance of the compound, in Testis (PMID 37972751)
- [Corticosterone results in increased negative regulation of testosterone biosynthetic process] which results in decreased abundance of the compound, in Testis (PMID 37972751)
- [Diethylstilbestrol results in increased negative regulation of testosterone biosynthetic process] which results in decreased abundance of the compound, in Testis (PMID 23873838)
- [Diethylstilbestrol results in increased negative regulation of testosterone biosynthetic process] which results in decreased abundance of the compound, in Blood (PMID 23873838)
- [[diisobutyl phthalate co-treated with Dibutyl Phthalate co-treated with butylbenzyl phthalate co-treated with Diethylhexyl Phthalate co-treated with diisononyl phthalate] results in increased negative regulation of testosterone biosynthetic process] which results in decreased abundance of the compound, in Embryo, Mammalian, Testis (PMID 37788136)
- [Methylphenidate results in increased negative regulation of testosterone biosynthetic process] which results in decreased abundance of the compound, in Liver (PMID 17105903)
- Mifepristone inhibits the reaction [[Corticosterone results in increased negative regulation of testosterone biosynthetic process] which results in decreased abundance of the compound], in Testis (PMID 37972751)
- [Cisplatin results in increased negative regulation of testosterone secretion] which results in decreased abundance of the compound, in Plasma (PMID 37915485)
- rhoifolin inhibits the reaction [[Cisplatin results in increased negative regulation of testosterone secretion] which results in decreased abundance of the compound], in Plasma (PMID 37915485)
- the compound results in increased neutrophil activation, in Neutrophils (PMID 16617133)
- the compound results in increased positive regulation of androgen receptor activity, in Skin (PMID 27684650)
- the compound results in increased positive regulation of androgen receptor activity, in Ameloblasts (PMID 27684650)
- the compound results in increased positive regulation of androgen receptor activity, in Ameloblasts, Cell Line (PMID 27684650)
- [Nandrolone Decanoate results in increased positive regulation of androgen secretion] which results in increased secretion of the compound, in Serum (PMID 33984419)
- Silymarin inhibits the reaction [the compound affects positive regulation of cell population proliferation], in Prostate (PMID 23500659)
- the compound affects positive regulation of cell population proliferation, in Prostate (PMID 23500659)
- cinnamaldehyde inhibits the reaction [the compound results in increased positive regulation of cellular extravasation], in Prostate, Leukocytes (PMID 32628957)
- the compound results in increased positive regulation of cellular extravasation, in Prostate, Leukocytes (PMID 32628957)
- Qing Ye Dan inhibits the reaction [the compound results in increased positive regulation of collagen biosynthetic process], in Prostate (PMID 27866977)
- swertiamarin inhibits the reaction [the compound results in increased positive regulation of collagen biosynthetic process], in Prostate (PMID 27866977)
- the compound results in increased positive regulation of collagen biosynthetic process, in Prostate (PMID 27866977)
- Qing Ye Dan inhibits the reaction [the compound results in increased positive regulation of epithelial to mesenchymal transition], in Prostate (PMID 27866977)
- swertiamarin inhibits the reaction [the compound results in increased positive regulation of epithelial to mesenchymal transition], in Prostate (PMID 27866977)
- the compound results in increased positive regulation of epithelial to mesenchymal transition, in Prostate (PMID 27866977)
- Aminoglutethimide inhibits the reaction [the compound results in increased positive regulation of estrogen biosynthetic process], in Ovary, Subcellular Fractions (PMID 21259292)
- Aminoglutethimide inhibits the reaction [[the compound results in increased positive regulation of estrogen biosynthetic process] which results in increased chemical synthesis of Estradiol], in Ovary, Subcellular Fractions (PMID 21259292)
- Anastrozole inhibits the reaction [the compound results in increased positive regulation of estrogen biosynthetic process], in Ovary, Subcellular Fractions (PMID 21259292)
- Anastrozole inhibits the reaction [[the compound results in increased positive regulation of estrogen biosynthetic process] which results in increased chemical synthesis of Estradiol], in Ovary, Subcellular Fractions (PMID 21259292)
- formestane inhibits the reaction [the compound results in increased positive regulation of estrogen biosynthetic process], in Ovary, Subcellular Fractions (PMID 21259292)
- formestane inhibits the reaction [[the compound results in increased positive regulation of estrogen biosynthetic process] which results in increased chemical synthesis of Estradiol], in Ovary, Subcellular Fractions (PMID 21259292)
- the compound results in increased positive regulation of estrogen biosynthetic process, in Ovary, Subcellular Fractions (PMID 21259292)
- [the compound results in increased positive regulation of estrogen biosynthetic process] which results in increased chemical synthesis of Estradiol, in Ovary, Subcellular Fractions (PMID 21259292)
- the compound results in increased positive regulation of extrinsic apoptotic signaling pathway, in Mesenteric Arteries, Muscle, Smooth, Vascular, Myocytes, Smooth Muscle, Cells, Cultured (PMID 24658017)
- Finasteride inhibits the reaction [the compound results in decreased positive regulation of glutathione peroxidase activity], in Prostate (PMID 27866977)
- Qing Ye Dan inhibits the reaction [the compound results in decreased positive regulation of glutathione peroxidase activity], in Prostate (PMID 27866977)
- the compound results in decreased positive regulation of glutathione peroxidase activity, in Prostate (PMID 27866977)
- Finasteride inhibits the reaction [the compound results in increased positive regulation of nitric oxide biosynthetic process], in Prostate (PMID 27866977)
- Qing Ye Dan inhibits the reaction [the compound results in increased positive regulation of nitric oxide biosynthetic process], in Prostate (PMID 27866977)
- the compound results in increased positive regulation of nitric oxide biosynthetic process, in Prostate (PMID 27866977)
- cinnamaldehyde inhibits the reaction [the compound results in increased positive regulation of organ growth], in Prostate (PMID 32628957)
- the compound results in increased positive regulation of organ growth, in Prostate (PMID 32628957)
- bisphenol A inhibits the reaction [the compound results in increased positive regulation of protein import into nucleus], in Ameloblasts, Cell Line (PMID 27684650)
- bisphenol A inhibits the reaction [[the compound results in increased positive regulation of protein import into nucleus] which affects the localization of AR protein], in Ameloblasts, Cell Line (PMID 27684650)
- the compound results in increased positive regulation of protein import into nucleus, in Skin (PMID 27684650)
- the compound results in increased positive regulation of protein import into nucleus, in Ameloblasts (PMID 27684650)
- the compound results in increased positive regulation of protein import into nucleus, in Ameloblasts, Cell Line (PMID 27684650)
- [the compound results in increased positive regulation of protein import into nucleus] which affects the localization of AR protein, in Skin (PMID 27684650)
- [the compound results in increased positive regulation of protein import into nucleus] which affects the localization of AR protein, in Ameloblasts (PMID 27684650)
- [the compound results in increased positive regulation of protein import into nucleus] which affects the localization of AR protein, in Ameloblasts, Cell Line (PMID 27684650)
- vinclozolin inhibits the reaction [the compound results in increased positive regulation of protein import into nucleus], in Ameloblasts, Cell Line (PMID 27684650)
- vinclozolin inhibits the reaction [[the compound results in increased positive regulation of protein import into nucleus] which affects the localization of AR protein], in Ameloblasts, Cell Line (PMID 27684650)
- [Flurbiprofen results in increased positive regulation of reactive oxygen species biosynthetic process] which results in decreased chemical synthesis of the compound, in Leydig Cells, Cells, Cultured (PMID 31184881)
- Finasteride inhibits the reaction [the compound results in decreased positive regulation of superoxide dismutase activity], in Prostate (PMID 27866977)
- Qing Ye Dan inhibits the reaction [the compound results in decreased positive regulation of superoxide dismutase activity], in Prostate (PMID 27866977)
- swertiamarin inhibits the reaction [the compound results in decreased positive regulation of superoxide dismutase activity], in Prostate (PMID 27866977)
- the compound results in decreased positive regulation of superoxide dismutase activity, in Prostate (PMID 27866977)
- Probenecid inhibits the reaction [[the compound affects prostaglandin metabolic process] which results in increased abundance of Dinoprostone], in Prostate (PMID 37352135)
- the compound affects prostaglandin metabolic process, in Prostate (PMID 37352135)
- [the compound affects prostaglandin metabolic process] which results in increased abundance of Dinoprostone, in Prostate (PMID 37352135)
- Silymarin inhibits the reaction [the compound affects regulation of androgen receptor signaling pathway], in Prostate (PMID 23500659)
- the compound affects regulation of androgen receptor signaling pathway, in Prostate (PMID 23500659)
- the compound affects the reaction [Sodium Chloride, Dietary affects regulation of blood pressure], in Cardiovascular System (PMID 19211690)
- the compound results in increased regulation of blood pressure, in Cardiovascular System (PMID 11883789, 7951166, 8385524)
- the compound affects regulation of cell size, in Anterior Horn Cells, Motor Neurons (PMID 1612565)
- the compound results in increased regulation of cell size, in Muscle Fibers, Skeletal (PMID 7750644)
- Silymarin inhibits the reaction [the compound affects regulation of intracellular estrogen receptor signaling pathway], in Prostate (PMID 23500659)
- the compound affects regulation of intracellular estrogen receptor signaling pathway, in Prostate (PMID 23500659)
- the compound affects regulation of membrane potential, in Ganglia, Sympathetic (PMID 11168845)
- the compound inhibits the reaction [Streptozocin results in decreased regulation of organ growth], in Prostate (PMID 21215763)
- the compound results in increased regulation of organ growth, in Testis (PMID 2294013)
- Quercetin inhibits the reaction [[sodium arsenite affects regulation of testosterone biosynthetic process] which results in decreased abundance of the compound], in Testis (PMID 25539033)
- Quercetin inhibits the reaction [[sodium arsenite affects regulation of testosterone biosynthetic process] which results in decreased abundance of the compound], in Plasma (PMID 25539033)
- [sodium arsenite affects regulation of testosterone biosynthetic process] which results in decreased abundance of the compound, in Testis (PMID 25539033)
- [sodium arsenite affects regulation of testosterone biosynthetic process] which results in decreased abundance of the compound, in Plasma (PMID 25539033)
- [crocin results in decreased response to gamma radiation] which affects the abundance of the compound, in Testis (PMID 37615252)
- Silymarin inhibits the reaction [the compound affects response to oxidative stress], in Prostate (PMID 23500659)
- Tea inhibits the reaction [the compound results in increased response to oxidative stress], in Prostate (PMID 16112415)
- the compound affects response to oxidative stress, in Prostate (PMID 23500659)
- the compound results in increased response to oxidative stress, in Prostate (PMID 16112415)
- the compound results in increased response to oxidative stress, in Tissues (PMID 16917021)
- [bisphenol A results in increased response to steroid hormone] results in increased susceptibility to [Estradiol co-treated with the compound], in Prostate (PMID 30387366)
- [Ethinyl Estradiol results in increased response to steroid hormone] results in increased susceptibility to [Estradiol co-treated with the compound], in Prostate (PMID 30387366)
- the compound results in decreased sensory perception of pain, in Lower Extremity (PMID 17720801)
- Flutamide inhibits the reaction [the compound inhibits the reaction [Streptozocin results in decreased short-term memory]], in Brain (PMID 24902786)
- Letrozole inhibits the reaction [the compound inhibits the reaction [Streptozocin results in decreased short-term memory]], in Brain (PMID 24902786)
- Tamoxifen inhibits the reaction [the compound inhibits the reaction [Streptozocin results in decreased short-term memory]], in Brain (PMID 24902786)
- the compound inhibits the reaction [Streptozocin results in decreased short-term memory], in Brain (PMID 24902786)
- [Estradiol co-treated with the compound] results in decreased spermatogenesis, in Testis (PMID 2113863)
- Estradiol promotes the reaction [the compound results in decreased spermatogenesis], in Testis (PMID 909588)
- [the compound co-treated with Estradiol] promotes the reaction [ethylene dimethanesulfonate results in decreased spermatogenesis], in Testis (PMID 2170315)
- the compound inhibits the reaction [ethylene dimethanesulfonate results in decreased spermatogenesis], in Testis (PMID 2170315)
- the compound inhibits the reaction [[the compound co-treated with Estradiol] results in decreased spermatogenesis], in Testis (PMID 2113863)
- the compound promotes the reaction [LHRH, Leu(6)-des-Et-GlyNH2(10)- results in decreased spermatogenesis], in Testis (PMID 6783399)
- the compound results in decreased spermatogenesis, in Testis (PMID 2502373, 909588)
- the compound results in increased spermatogenesis, in Testis (PMID 10100480, 1597140, 2294013)
- [Atorvastatin results in decreased steroid biosynthetic process] which results in decreased abundance of the compound, in Testis (PMID 29574565)
- [Atorvastatin results in decreased steroid biosynthetic process] which results in decreased abundance of the compound, in Adrenal Glands (PMID 29574565)
- [Atorvastatin results in decreased steroid biosynthetic process] which results in decreased abundance of the compound, in Plasma (PMID 29574565)
- [Atorvastatin results in decreased steroid biosynthetic process] which results in decreased abundance of the compound, in Brain (PMID 29574565)
- [ammonium 2,3,3,3-tetrafluoro-2-(heptafluoropropoxy)-propanoate affects steroid metabolic process] which results in decreased abundance of the compound, in Liver (PMID 38583503)
- [Linuron affects steroid metabolic process] which results in increased abundance of the compound, in Plasma (PMID 36410587)
- chrysin inhibits the reaction [the compound results in decreased superoxide dismutase activity], in Prostate (PMID 29247772)
- the compound results in decreased superoxide dismutase activity, in Prostate (PMID 29247772)
- [1,1-bis(4-hydroxyphenyl)-2,2-dichloroethylene affects testosterone biosynthetic process] which results in decreased abundance of the compound, in Fetus, Testis (PMID 33983380)
- 2-(1',2',3',4'-tetrahydroxybutyl)thiazolidine-4-carboxylic acid inhibits the reaction [[Chlorodiphenyl (54% Chlorine) affects testosterone biosynthetic process] which results in decreased abundance of the compound], in Serum (PMID 35822628)
- [2,2',4,4'-tetrabromodiphenyl ether affects testosterone biosynthetic process] which results in increased abundance of the compound, in Serum (PMID 33581290)
- 2-tert-butylhydroquinone inhibits the reaction [[Cisplatin affects testosterone biosynthetic process] which results in decreased abundance of the compound], in Body Regions (PMID 32565124)
- 3-(indol-3-yl)propionic acid inhibits the reaction [[Chlorpyrifos affects testosterone biosynthetic process] which results in decreased abundance of the compound], in Serum (PMID 34678318)
- [4-bromodiphenyl ether results in decreased testosterone biosynthetic process] which results in decreased abundance of the compound, in Serum (PMID 33582287)
- [4-methylimidazole affects testosterone biosynthetic process] which results in decreased abundance of the compound, in Fetus, Testis (PMID 33983380)
- [acetamiprid affects testosterone biosynthetic process] which results in decreased abundance of the compound, in Serum (PMID 35124148)
- [Acrylamide affects testosterone biosynthetic process] which results in decreased abundance of the compound, in Serum (PMID 38614435)
- ADM protein inhibits the reaction [[Letrozole affects testosterone biosynthetic process] which results in increased abundance of the compound], in Serum (PMID 33491863)
- agomelatine inhibits the reaction [[[Cadmium Chloride results in increased abundance of Cadmium] which affects testosterone biosynthetic process] which results in decreased abundance of the compound], in Serum (PMID 36356678)
- [alpha-terpineol affects testosterone biosynthetic process] which results in decreased abundance of the compound, in Serum (PMID 39278549)
- alpha-Tocopherol inhibits the reaction [[Mercuric Chloride affects testosterone biosynthetic process] which results in decreased abundance of the compound], in Serum (PMID 32134168)
- [Arsenic affects testosterone biosynthetic process] which results in decreased abundance of the compound, in Plasma (PMID 36813806)
- [Atrazine affects testosterone biosynthetic process] which results in decreased abundance of the compound, in Serum (PMID 29710542, 34600026)
- Baclofen inhibits the reaction [[Diethylhexyl Phthalate affects testosterone biosynthetic process] which results in decreased abundance of the compound], in Plasma (PMID 29774754)
- [Benzo(a)pyrene affects testosterone biosynthetic process] which results in decreased abundance of the compound, in Serum (PMID 38278498)
- Berberine inhibits the reaction [[Mercuric Chloride affects testosterone biosynthetic process] which results in decreased abundance of the compound], in Serum (PMID 33460233)
- [bisphenol A affects testosterone biosynthetic process] which results in decreased abundance of the compound, in Serum (PMID 35465754, 36864339, 37915476)
- [bisphenol A affects testosterone biosynthetic process] which results in increased abundance of the compound, in Heart, Blood (PMID 33967032)
- [bisphenol A affects testosterone biosynthetic process] which results in increased abundance of the compound, in Serum (PMID 35429613)

Compound: Testosterone (MeSH D013739)
